Isoproterenol
Macaca fuscata, Comparative Toxicogenomics Database, MeSH D007545

Effects on cell and tissue processes:
- Isoproterenol results in increased vasodilation, in Face, Veins (PMID 2385010)
